Caption: Biosynthesis pathway for MELs in either U. maydis or S. reilianum. R1: C2, C4, and C6 fatty acids; R1*: C6 and C8 fatty acids; R2: C12, C14, and C16 fatty acids; R3: C6, C8, and C10 fatty acids; R4: C6 and C8 fatty acids. Ac = acetyl group (C2 fatty acid)
Paper: Two gene clusters are required for mannosylerythritol lipid biosynthesis in Sporisorium reilianum. Jessica Tiefenbacher, et al. mBio. 2025 Sep;16(9). PMC12421966, F6
Pathway figure: Biosynthesis pathway for MELs in either U
